Organism: Bacteriovorax stolpii (Bdellovibrio stolpii)

Member: Serine palmitoyltransferase, gene spt, UniProt A7BFV8, EC 2.3.1.50
  L-serine + hexadecanoyl-CoA + H(+) => 3-oxosphinganine + CO2 + CoA [RHEA:14761] PMID:17557831
  Cofactors: pyridoxal 5'-phosphate
  Regulation: Significantly inhibited by palmitoyl-CoA concentrations greater than 100 uM.
  Location: Cytoplasm. Cell inner membrane; Peripheral membrane protein
  Function: Catalyzes the condensation of L-serine with palmitoyl-CoA (hexadecanoyl-CoA) to produce 3-oxosphinganine.
  Evidence for the pathway: curator inference (PMID:17557831)

Pathway: sphingolipid metabolism (lipid metabolism) in Bacteriovorax stolpii (Bdellovibrio stolpii).
